Type: protein
Organism: Homo sapiens

Targets:
[this protein] up-regulates Axonal_growth_cone_formation (phenotype) (indirect). PMID 18585357
[this protein] down-regulates Neurite_outgrowth (phenotype) (indirect). PMID 30745319
[this protein] down-regulates Synaptic_plasticity (phenotype) (indirect). PMID 30745320
[this protein] up-regulates the activity of SH2D2A by binding. PMID 30745319
[this protein] up-regulates the activity of STAT3 by binding. PMID 30745319

Regulator: DSCAM
Identifier: O60469
Protein name: Cell adhesion molecule DSCAM